Regulated entity: CCND2
Type: protein
Organism: Homo sapiens
Identifier: P30279
Protein name: G1/S-specific cyclin-D2

Curated causal relations that act on it:
1. FUBP1 (Far upstream element-binding protein 1) increases the expression of CCND2 by transcriptional regulation (indirect).
  Evidence (PMID 19637194; Homo sapiens): A positive cell cycle regulator that we found down-regulated in Hep3B cells upon FBP1 inactivation was cyclin D2. In addition, Cyclin D2 mRNA levels were diminished in the FBP1 knockdown cells, whereas the amount of Cyclin D1 mRNA remained unaffected. Numerous studies have classified D-type cyclins as cell cycle–promoting oncoproteins important for cellular transformation, and our results suggest that cyclin D2 is a candidate FBP1-regulated oncoprotein in HCC.
2. MYC (Myc proto-oncogene protein) increases the expression of CCND2 by transcriptional regulation.
  Evidence (PMID 7526316; Homo sapiens): C-myc directly activates transcription of cyclin d1, cyclin d2 and cdk4, and leads to cdk 4/6 activation.
3. FBXL2 (F-box/LRR-repeat protein 2) destabilizes CCND2 by binding.
  Evidence (PMID 22323446; Mus musculus, MLE-12 cell): F-box protein FBXL2 targets cyclin D2 for ubiquitination and degradation to inhibit leukemic cell proliferation. Purified SCF complex components were incubated with V5-cyclin D2 and the full complement of ubiquitination reaction components (second lane from left) showing polyubiquitinated cyclin D2.
4. palbociclib (chemical) down-regulates CCND2 by chemical inhibition.
  Evidence (Other; Homo sapiens; Selleck)
5. GSK3B (Glycogen synthase kinase-3 beta) down-regulates CCND2 by phosphorylation at Thr280 (DELDQAStPTDVRDI).
  Evidence (PMID 17486076; Homo sapiens): Glycogen synthase kinase-3beta and p38 phosphorylate cyclin d2 on thr280 to trigger its ubiquitin/proteasome-dependent degradation in hematopoietic cells
6. ROBO (protein family: ROBO4, ROBO3, ROBO2, ROBO1) down-regulates CCND2 by phosphorylation at Thr280 (DELDQAStPTDVRDI).
  Evidence (PMID 17486076; Homo sapiens): These results indicate that cyclin d2 expression in normal and malignant hematopoietic cells is regulated by ubiquitin/proteasome-dependent degradation that is triggered by thr280 phosphorylation by gsk3beta or p38
7. Cullin 1-RBX1-Skp1 (complex: RBX1, SKP1, CUL1) destabilizes CCND2 by polyubiquitination.
  Evidence (PMID 22323446; Mus musculus, MLE-12 cell): F-box protein FBXL2 targets cyclin D2 for ubiquitination and degradation to inhibit leukemic cell proliferation. Purified SCF complex components were incubated with V5-cyclin D2 and the full complement of ubiquitination reaction components (second lane from left) showing polyubiquitinated cyclin D2.
8. hsa-miR-1-5p (microRNA) represses the expression of CCND2 by post transcriptional regulation.
  Evidence (PMID 21752897; Homo sapiens, thyroid cancer cell): This result indicates that miR-1 affects CCND2 protein synthesis by facilitating the specific degradation of CCND2 mRNA.
9. FOXL2 (Forkhead box protein L2) represses the expression of CCND2 by transcriptional regulation (indirect).
  Evidence (PMID 21862621; Homo sapiens): We previously demonstrated that FOXL2 is a transcriptional repressor of the steroidogenic acute regulatory (StAR), P450SCC (CYP11A), P450aromatase (CYP19), and cyclin D2 (CCND2) genes, markers of ovarian follicle proliferation and differentiation.
10. MYCT1 (Myc target protein 1) represses the expression of CCND2 by transcriptional regulation (indirect).
  Evidence (PMID 30283340; Homo sapiens): MYCT1 overexpression significantly inhibited cell proliferation, arrested cell cycle at G0/G1 phase, and downregulated the expression of cyclins D and E. Moreover, MYCT1 overexpression triggered apoptosis in AML cells, which was accompanied by enhanced cleavage of caspase-3 and -9, upregulated expression of B-cell lymphoma 2 (Bcl-2)-associated X protein (Bax), and downregulated Bcl-2.